Hsf4 (heat shock transcription factor 4)
Mus musculus, TRRUST v2

Content: regulatory links found by sentence-based text mining and checked by hand

Activated targets (1):
- Hspb1 (heat shock protein family B (small) member 1): PMID 20620219
